Candidate Homo sapiens genes, from OCR of the figure and alias matching: ATM, RBBP8, BRCA1, TP53BP1

Caption: 53BP1 recruitment DSBs and its regulation by phosphorylation. Recruitment of 53BP1 to DSBs involves recognition of the DSB by the MRN complex, ATM activation, and phosphorylation of histone H2A.X on residue Ser139 (γH2A.X). 53BP1 is phosphorylated on its 28 S/TQ sites by ATM. The ubiquitin ligases RNF8 and RNF168 are recruited downstream of ATM phosphorylation of yH2AX and are required for 53BP1 recruitment to chromatin. DYRK1A modulates the recruitment of 53BP1 to DSBs through interaction with RNF169. RNF169 competes with RNF168 for binding of 53BP1 and has a function in repair pathway choice by limiting 53BP1 at DSBs. Thus, DYRK1A enhances NHEJ by regulating the recruitment of RNF169 and 53BP1 to DSB sites. BRCA1 together with the DNA endonuclease CtIP trigger dephosphorylation of 53BP1, which repositions 53BP1 to the periphery and allows recruitment of HR factors such as BRCA1, Exo,1 and RPA to the center of the DDR focus, promoting HR (created by Biorender).
Paper: Beyond the Trinity of ATM, ATR, and DNA-PK: Multiple Kinases Shape the DNA Damage Response in Concert With RNA Metabolism. Kaspar Burger, et al. Front Mol Biosci. 2019;6:61. PMC6688092, F3
Pathway figure: 53BP1 recruitment DSBs and its regulation by phosphorylation
